Pyrrolidonecarboxylic Acid
Sus scrofa, Comparative Toxicogenomics Database, MeSH D011761

Effects on cell and tissue processes:
- [Bungarotoxins affects metabolic process] which results in decreased abundance of Pyrrolidonecarboxylic Acid, in Serum (PMID 34343594)
